Pathway figure: Inhibition of guanylate biosynthesis enzymes limits tumor invasion and growth
Paper: Slowing down the Grand Touring Prototype speed of cancer cells. Anna Bianchi-Smiraglia, et al. Mol Cell Oncol. 2016 Jan;3(1):e1052181. PMC4792095, F1
Candidate Homo sapiens genes, from OCR of the figure and alias matching: IMPDH2, IMPDH1, GMPS, GMPR

Caption: Inhibition of guanylate biosynthesis enzymes limits tumor invasion and growth. Simplified schematic of guanylate metabolic pathway and the proposed model. Enzymes are shown by ovals. Inhibitors of the pathway are indicated. ATP, adenosine triphosphate; GDP, guanosine diphosphate; GMP, guanosine monophosphate; GMPS, GMP synthase; GMPR, GMP reductase; GTP, guanosine triphosphate; IMP, inositol monophosphate; IMPDH, inositol monophosphate dehydrogenase; MMF, mycophenolate mofetil; MPA, mycophenolic acid; XMP, xanthosine monophosphate.
